# 8-oxogeranial:NAD(P)+ oxidoreductase (cyclizing, cis-trans-nepetalactol forming)
KEGG reaction R12175

## Equation
(6E)-8-Oxogeranial + NADPH + H+ <=> cis-trans-Nepetalactol + NADP+

## Pathways
Monoterpenoid biosynthesis (map00902)
Metabolic pathways (map01100)
Biosynthesis of secondary metabolites (map01110)

## Orthologs
(S)-8-oxocitronellyl enol synthase (CrISY, K20144)
